A compound

## Properties
- Formula: C6H5BrO2
- Exact mass: 187.9473
- Mol weight: 189.01

## Reactions
- 4-Bromophenol-2,3-epoxide <=> this compound (R07076)
- this compound <=> 4-Bromo-3,5-cyclohexadiene-1,2-dione (R07077)
- Bromobenzene-3,4-dihydrodiol <=> this compound (R07078)

## Pathways
- Metabolism of xenobiotics by cytochrome P450 (map00980)

This compound is 4-Bromocatechol.
KEGG compound C14843

## Cross-references
- CAS: 17345-77-6
- PubChem: 17395841
- ChEBI: 34388
- NIKKAJI: J287.015K
